Automatic matches of the figure's words to Homo sapiens gene names (unchecked): BCL2L11, GSK3B, JUND, FOSL1, FOS, FOSB, JUN, JUNB, FRAT1, MAPK10, GSK3A, MAPK9, FOSL2, MAPK8

Caption: Model depicting the cooperative action of JNK and GSK-3 in regulating the c-Jun stress response in neurons. After the withdrawal of trophic support, the activities of JNK and GSK-3 are rapidly induced. Stress-activated JNK phosphorylates c-Jun leading to increased transcriptional activity and induction of AP1-responsive proapoptotic proteins c-Jun and Bim. Coordinate activation of GSK-3 is required for increased c-Jun/Bim expression and subsequently for AP1-induced death. This suggests that GSK-3 acts as a checkpoint on this apoptotic pathway. Active AP1 alone is not sufficient to drive the full death program. In addition, GSK-3 activity is essential for the full execution of c-Jun-mediated death.
Paper: Lithium Blocks the c-Jun Stress Response and Protects Neurons via Its Action on Glycogen Synthase Kinase 3. Vesa Hongisto, et al. Mol Cell Biol. 2003 Sep;23(17):6027-6036. PMC180950, F7
Pathway figure: Model depicting the cooperative action of JNK and GSK-3 in regulating the c-Jun stress response in neurons
